DNA polymerase delta complex
Organism: Saccharomyces cerevisiae S288C
Complex Portal accession: CPX-2101
Also called: DNA polymerase delta heterotrimer; Pol delta
Assembly: Heterotrimer

Believed to be the major polymerase for the elongation of both leading and lagging strands of chromosomal DNA in eukaryotic cells. Required for Okazaki fragment maturation together with Fen1 and proliferating cell nuclear antigen (PCNA). The 3'-5'-exonuclease activity of DNA polymerase delta is important for this process. Also involved in telomerase-mediated telomere addition and participates in several DNA repair pathways

Properties: The regulatory subunits (POL31 and POL32) lie next to the exonuclease domain of POL3 but do not bind DNA.

Gene Ontology: delta DNA polymerase complex (GO:0043625); DNA-directed DNA polymerase activity (GO:0003887); DNA metabolic process (GO:0006259); double-stranded DNA binding (GO:0003690)

Components:
- tetra-mu3-sulfido-tetrairon (CHEBI:49883), 1 copy
- POL3 (DNA polymerase delta catalytic subunit, UniProt P15436), 1 copy
- POL31 (DNA polymerase delta small subunit, UniProt P46957), 1 copy
- POL32 (DNA polymerase delta subunit 3, UniProt P47110), 1 copy

EC: 2.7.7.7
Rhea reactions: RHEA:22508
PDB structures: 6p1h
EMDB maps: EMD-20235
Evidence: physical interaction evidence used in manual assertion (ECO:0000353); intact:EBI-22186064
References: PMID 31582849